EPRS1: pathway-derived functional interactions
Reactome functional interaction network. Organism: Homo sapiens.

EPRS1 is acted on by [activation] KIT, KITLG.
EPRS1 is acted on by [catalysis] MAPK1, MAPK3.
EPRS1 is functionally linked, without direction, to [same complex] AIMP1, AIMP2, DARS1, DUS2, EEF1E1, IARS1, KARS1, LARS1, MARS1, QARS1, RARS1.